EC 1.14.19.20: DELTA7-sterol 5(6)-desaturase (BRENDA) (part 2 of 2)

Protein in Tetrahymena thermophila: DES5A (C4PFX1) [Nusblat 2009, Poklepovich 2012]
Natural substrates and products in Tetrahymena thermophila: 5alpha-cholest-22-en-3beta-ol + ferrocytochrmoe b5 + H+ + O2 -> cholesta-5,22-dien-3beta-ol + ferricytochrome b5 + 2 H2O [Nusblat 2009]; 5alpha-cholest-7-en-3beta-ol + ferrocytochrome b5 + H+ + O2 -> cholesta-5,7-dien-3beta-ol + ferricytochrome b5 + 2 H2O [Nusblat 2009]; 5alpha-cholesta-7,22-dien-3beta-ol + ferrocytochrome b5 + H+ + O2 -> cholesta-5,7,22-trien-3beta-ol + ferricytochrome b5 + 2 H2O [Nusblat 2009]; 5alpha-cholestan-3beta-ol + ferrocytochrome b5 + H+ + O2 -> cholest-5-en-3beta-ol + ferricytochrome b5 + 2 H2O [Nusblat 2009]
Substrates and products in Tetrahymena thermophila: 5alpha-ergosta-7,22-dien-3beta-ol + ferrocytochrome b5 + O2 + H+ -> ergosterol + ferricytochrome b5 + H2O [Poklepovich 2012]; 5alpha-ergosta-7,24-dien-3beta-ol + ferrocytochrome b5 + O2 + H+ -> ergosta-5,7,24-trien-3beta-ol + ferricytochrome b5 + H2O [Poklepovich 2012]; 5alpha-ergosta-7-en-3beta-ol + ferrocytochrome b5 + O2 + H+ -> ergosta-5,7-dien-3beta-ol + ferricytochrome b5 + H2O [Poklepovich 2012]; lanosterol + ferrocytochrome b5 + O2 + H+ -> ? + ferricytochrome b5 + H2O [Poklepovich 2012]
Cofactors in Tetrahymena thermophila: NADH [Nusblat 2009]; cytochrome b5 [Poklepovich 2012]
Inhibitors (-) in Tetrahymena thermophila: cycloheximide [Poklepovich 2012]
Localisation in Tetrahymena thermophila: microsome [Nusblat 2009]; endoplasmic reticulum [Poklepovich 2012]
Cloning in Tetrahymena thermophila: expressed in an C-5(6) sterol desaturase erg3-deficient mutant of Saccharomyces cerevisia [Poklepovich 2012]
Names used in Tetrahymena thermophila: C-5(6) sterol desaturase [Nusblat 2009, Poklepovich 2012]; Des5Ap [Nusblat 2009, Poklepovich 2012]; DES5A [Poklepovich 2012]; ERG3 [Poklepovich 2012]

Protein in Candida albicans: ERG3 (O93875) (isolates C43, C655, C673, and C410) [Chau 2005]; ERG3 (J7FE12) [Morio 2012]; ERG3 (Q59VG6) [Rybak 2017]
Substrates and products in Candida albicans: 14-methylfecosterol + ferrocytochrome b5 + O2 + H+ -> 14-methylergosta-5,8,24(28)-trien-3beta-ol + ferricytochrome b5 + H2O [Chau 2005]; ergosta-7,22-dien-3beta-ol + ferrocytochrome b5 + O2 + H+ -> ergosterol + ferricytochrome b5 + 2 H2O [Chau 2005]
Cofactors in Candida albicans: cytochrome b5 [Chau 2005, Morio 2012]
Inhibitors (-) in Candida albicans: posaconazole [Rybak 2017]
Function in Candida albicans: malfunction (inactivation of sterol DELTA5,6-desaturase attenuates virulence in Candida albicans) [Chau 2005]; metabolism (the enzyme is involved in ergosterol synthesis) [Chau 2005]; sterol composition of wild-type isolate and ERG3 mutants, overview [Rybak 2017]
Variants in Candida albicans: L193R (the mutation impairs enzyme function) [Morio 2012]; mutant CAAL76 with a 13 bp deletion leading to a truncated enzyme (DELTA366-378) shows impaired enzyme function [Morio 2012]; an ERG3 deletion construct for Candida albicans is generated by amplifying an ApaI-XhoI containing fragment consisting of flanking regions upstream from positions -350 to +39 relative to the start codon of Candida albicans ERG3 using primers CaERG3A-F and CaERG3B-R, as well as a NotI-SacIIcontaining fragment consisting of flanking regions from positions +997 to +1677 downstream of the start codon using primers CaERG3C-F and CaERG3D-R. These upstream and downstream fragments are cloned upstream and downstream, respectively, of the SAT1-flipper cassette in plasmid pSFS2, resulting in pCaERG3M1 [Rybak 2017]
pH optimum in Candida albicans: 7 (assay at) [Rybak 2017]
Temperature optimum in Candida albicans: 35 °C (assay at) [Rybak 2017]
Cloning in Candida albicans: gene ERG3, DNA and amino acid sequence determination and analysis [Rybak 2017]
Names used in Candida albicans: Erg3p [Chau 2005, Morio 2012]; sterol DELTA5,6-desaturase [Chau 2005, Morio 2012]; C-5 sterol desaturase [Rybak 2017]

Protein in Flammulina velutipes: erg32 (O13666) [Kamthan 2017]
Natural substrates and products in Flammulina velutipes: a DELTA7-sterol + 2 ferrocytochrome b5 + O2 + 2 H+ -> a DELTA5,7-sterol + 2 ferricytochrome b5 + 2 H2O [Kamthan 2017]
Metals and ions in Flammulina velutipes: Iron (FvC5SD is an iron binding enzyme) [Kamthan 2017]
Function in Flammulina velutipes: physiological function (one gene essential to ergosterol biosynthesis is ERG3, which encodes the DELTA7-sterol-C5 (6)-desaturase responsible for introducing a double bond at C-5 in the B ring of episterol. DELTA7-sterol-C5(6)-desaturase is a membrane-bound enzyme that catalyzes introduction of a C-5 double bond into the B ring of DELTA7-sterols to yield the corresponding DELTA5,7-sterols) [Kamthan 2017]
Localisation in Flammulina velutipes: membrane (a transmembrane protein) [Kamthan 2017]
Cloning in Flammulina velutipes: recombinant expression in Schizosaccharomyces pombe imparts increased thermotolerance and also tolerance towards high ethanol concentration and low pH for the transformed cells with an 1.5fold increase in the level of ergosterol and oleic acid. The FvC5SD transcript is 5fold upregulated in growth under low pH condition and 9fold or 5fold at 40°C and 4°C, respectively, when compared to normal growth temperature of 23°C. Susceptibility to cell wall inhibiting drugs like Congo red and Calcoflour white is also found to increase in FvC5SD-expressing Schizosaccharomyces pombe strain, alteration in membrane sterol and fatty acid composition can lead to increase in susceptibility to cell wall inhibiting drugs [Kamthan 2017]
Names used in Flammulina velutipes: C-5 sterol desaturase [Kamthan 2017]; DELTA7-sterol-C5 (6)-desaturase [Kamthan 2017]; erg32 [Kamthan 2017]; FvC5SD [Kamthan 2017]

Protein in Tetrahymena thermophila CU428: DES5A (C4PFX1) [Nusblat 2009, Poklepovich 2012]
Natural substrates and products in Tetrahymena thermophila CU428: 5alpha-cholest-22-en-3beta-ol + ferrocytochrmoe b5 + H+ + O2 -> cholesta-5,22-dien-3beta-ol + ferricytochrome b5 + 2 H2O [Nusblat 2009]; 5alpha-cholest-7-en-3beta-ol + ferrocytochrome b5 + H+ + O2 -> cholesta-5,7-dien-3beta-ol + ferricytochrome b5 + 2 H2O [Nusblat 2009]; 5alpha-cholesta-7,22-dien-3beta-ol + ferrocytochrome b5 + H+ + O2 -> cholesta-5,7,22-trien-3beta-ol + ferricytochrome b5 + 2 H2O [Nusblat 2009]; 5alpha-cholestan-3beta-ol + ferrocytochrome b5 + H+ + O2 -> cholest-5-en-3beta-ol + ferricytochrome b5 + 2 H2O [Nusblat 2009]
Substrates and products in Tetrahymena thermophila CU428: 5alpha-ergosta-7,22-dien-3beta-ol + ferrocytochrome b5 + O2 + H+ -> ergosterol + ferricytochrome b5 + H2O [Poklepovich 2012]; 5alpha-ergosta-7,24-dien-3beta-ol + ferrocytochrome b5 + O2 + H+ -> ergosta-5,7,24-trien-3beta-ol + ferricytochrome b5 + H2O [Poklepovich 2012]; 5alpha-ergosta-7-en-3beta-ol + ferrocytochrome b5 + O2 + H+ -> ergosta-5,7-dien-3beta-ol + ferricytochrome b5 + H2O [Poklepovich 2012]; lanosterol + ferrocytochrome b5 + O2 + H+ -> ? + ferricytochrome b5 + H2O [Poklepovich 2012]

Protein in Candida parapsilosis: A0A1L2BH72 [Rybak 2017]
Function in Candida parapsilosis: malfunction (a mechanism of antifungal resistance in this organism affecting susceptibility to azole and echinocandin antifungals is found in a clinical isolate obtained from a patient with prosthetic valve endocarditis. Transcriptome analysis indicates differential expression of several genes in the resistant isolate, including upregulation of ergosterol biosynthesis pathway genes ERG2, ERG5, ERG6, ERG11, ERG24, ERG25, and UPC2. Whole-genome sequencing reveals that the resistant isolate possesses an ERG3 mutation resulting in a G111R amino acid substitution. Sterol profiles indicate a reduction in sterol desaturase activity as a result of this mutation. Replacement of both mutant alleles in the resistant isolate with the susceptible isolate's allele restores wild-type susceptibility to all azoles and echinocandins tested) [Rybak 2017]; sterol composition of wild-type isolate and ERG3 mutants, overview [Rybak 2017]
Variants in Candida parapsilosis: G111R (naturally occurring mutation, the mutant is obtained from a patient with prosthetic valve endocarditis, the mutant shows reduction in sterol desaturase activity and resistance to azole and echinocandin antifungals, replacement of both mutant alleles in the resistant isolate with the susceptible isolate's allele restores wild-type susceptibility to all azoles and echinocandins tested.) [Rybak 2017]; an ERG3 deletion construct for Candida parapsilosis is generated by amplifying an ApaI-XhoI-containing fragment consisting of flanking regions upstream from positions -280 to +51 relative to the start codon of Candida parapsilosis ERG3 using primers ERG3-A and ERG3-B, as well as a NotI-SacII-containing fragment consisting of downstream flanking regions from positions +1047 to +1868 using primers ERG3-C and ERG3-D. These upstream and downstream fragments of ERG3 are cloned upstream and downstream, respectively, of the SAT1-flipper cassette in plasmid pSFS2 to result in plasmid p77ERG3 [Rybak 2017]
pH optimum in Candida parapsilosis: 7 (assay at) [Rybak 2017]
Temperature optimum in Candida parapsilosis: 35 °C (assay at) [Rybak 2017]
Cloning in Candida parapsilosis: gene ERG3, DNA and amino acid sequence determination and analysis, transcriptome analysis [Rybak 2017]
Names used in Candida parapsilosis: C-5 sterol desaturase [Rybak 2017]

Protein in Mus musculus C57Bl/6N (JM8A3.N1): studied in [Makarova 2017]
Substrates and products in Mus musculus C57Bl/6N (JM8A3.N1): cholesta-7,24-dien-3beta-ol + 2 ferrocytochrome b5 + O2 + 2 H+ -> 7-dehydrodesmosterol + 2 ferricytochrome b5 + 2 H2O [Makarova 2017]; lathosterol + 2 ferrocytochrome b5 + O2 + 2 H+ -> 7-dehydrocholesterol + 2 ferricytochrome b5 + 2 H2O [Makarova 2017]

Protein in Nicotiana tabacum: studied in [Husselstein 1999]
Cloning in Nicotiana tabacum: expression in Saccharomyces cerevisiae erg3 mutant [Husselstein 1999]

Variants in Km-value for 5alpha-cholest-7-en-3beta-ol is 7.5fold higher than that of wild-type activity: T114I [Taton 2000]

Variants in 28times higher activity than wild-type / Km-value for 5alpha-cholest-7-en-3beta-ol is 7.6fold higher than that of wild-type activity: Arabidopsis thaliana (T114S) [Taton 2000]

Variants in unnamed organism: Arabidopsis thaliana [Taton 2000]

Protein in Candida parapsilosis CDC317: A0A1L2BH72 [Rybak 2017]

References:
[Husselstein 1999] Husselstein, T.; Schaller, H.; Gachotte, D.; Benveniste, P. DELTA7-sterol-C5-desaturase: molecular characterization and functional expression of wild-type and mutant alleles (1999), Plant Mol. Biol., 39, 891-906.
[Taton 2000] Taton, M.; Husselstein, T.; Benveniste, P.; Rahier, A. Role of highly conserved residues in the reaction catalyzed by recombinant DELTA7-sterol-C5(6)-desaturase studied by site-directed mutagenesis (2000), Biochemistry, 39, 701-711.
[Nusblat 2009] Nusblat, A.D.; Najle, S.R.; Tomazic, M.L.; Uttaro, A.D.; Nudel, C.B. C-5(6) sterol desaturase from Tetrahymena thermophila: Gene identification and knockout, sequence analysis, and comparison to other C-5(6) sterol desaturases (2009), Eukaryot. Cell, 8, 1287-1297.
[Chau 2005] Chau, A.; Gurnani, M.; Hawkinson, R.; Laverdiere, M.; Cacciapuoti, A.; McNicholas, P. Inactivation of sterol DELTA5,6-desaturase attenuates virulence in Candida albicans (2005), Antimicrob. Agents Chemother., 49, 3646-3651.
[Morio 2012] Morio, F.; Pagniez, F.; Lacroix, C.; Miegeville, M.; Le pape, P. Amino acid substitutions in the Candida albicans sterol DELTA5,6-desaturase (Erg3p) confer azole resistance: Characterization of two novel mutants with impaired virulence (2012), J. Antimicrob. Chemother., 67, 2131-2138.
[Poklepovich 2012] Poklepovich, T.J.; Rinaldi, M.A.; Tomazic, M.L.; Favale, N.O.; Turkewitz, A.P.; Nudel, C.B.; Nusblat, A.D. The cytochrome b5 dependent C-5(6) sterol desaturase DES5A from the endoplasmic reticulum of Tetrahymena thermophila complements ergosterol biosynthesis mutants in Saccharomyces cerevisiae (2012), Steroids, 77, 1313-1320.
[Rybak 2017] Rybak, J.; Dickens, C.; Parker, J.; Caudle, K.; Manigaba, K.; Whaley, S.; Nishimoto, A.; Luna-Tapia, A.; Roy, S.; Zhang, Q.; Barker, K.; Palmer, G.; Sutter, T.; Homayouni, R.; Wiederhold, N.; Kelly, S.; Rogers, P. Loss of C-5 sterol desaturase activity results in increased resistance to azole and echinocandin antifungals in a clinical isolate of candida parapsilosis (2017), Antimicrob. Agents Chemother., 61, e00651-17 .
[Makarova 2017] Makarova, A.M.; Pasta, S.; Watson, G.; Shackleton, C.; Epstein, E.H. Attenuation of UVR-induced vitamin D3 synthesis in a mouse model deleted for keratinocyte lathosterol 5-desaturase (2017), J. Steroid Biochem. Mol. Biol., 171, 187-194 .
[Kamthan 2017] Kamthan, A.; Kamthan, M.; Datta, A. Expression of C-5 sterol desaturase from an edible mushroom in fisson yeast enhances its ethanol and thermotolerance (2017), PLoS ONE, 12, e0173381 .